One subsystem of Szappanos2011_GeneticInteractionNetwork_YeastMetabolism (BioModels MODEL1107190000), a genome-scale metabolic model of Saccharomyces cerevisiae: 154 reactions and 100 genes.

- 2 methylbutyl acetate [cytosol] => 2 methylbutyl acetate [extra_organism]. 2 methylbutyl transport extracellular, no gene assigned.
- 2 methylbutyraldehyde [cytosol] <=> 2 methylbutyraldehyde [extra_organism]. 2 Methylbutanal transport extracellular, no gene assigned.
- 2 methyl 1 butanol [cytosol] <=> 2 methyl 1 butanol [extra_organism]. 2 methyl 1 butanol transport extracellular, no gene assigned.
- 2 methylpropanal [cytosol] <=> 2 methylpropanal [extra_organism]. 2 methylpropanal transport extracellular, no gene assigned.
- 2 phenylethanol [extra_organism] <=> 2 phenylethanol [cytosol]. 2 phenylethanol reversible transport, no gene assigned.
- 3 Carboxy 3 hydroxy 4 methylpentanoate [cytosol] <=> 3 Carboxy 3 hydroxy 4 methylpentanoate [extra_organism]. 2 Isopropylmalate transport diffusion, no gene assigned.
- 3 Methylbutanal [cytosol] <=> 3 Methylbutanal [extra_organism]. 3 methylbutanal transport extracellular, no gene assigned.
- S 3 Methyl 2 oxopentanoate [extra_organism] <=> S 3 Methyl 2 oxopentanoate [cytosol]. 3mop reversible trasport, no gene assigned.
- 4 Aminobenzoate [cytosol] <=> 4 Aminobenzoate [extra_organism]. 4 Aminobenzoate mitochondrial transport via diffusion, no gene assigned.
- 5 Amino 4 oxopentanoate [extra_organism] + H [extra_organism] => 5 Amino 4 oxopentanoate [cytosol] + H [cytosol]. 5 Aminolevulinate transport in via proton symport, encoded by UGA4 [YDL210W].
- 8 Amino 7 oxononanoate [extra_organism] + H [extra_organism] <=> 8 Amino 7 oxononanoate [cytosol] + H [cytosol]. 8 Amino 7 oxononanoate reversible transport via proton symport, encoded by BIO5 [YNR056C].
- L Arabinitol [extra_organism] <=> L Arabinitol [cytosol]. L arabinitol transport via passive diffusion, no gene assigned.
- 4 Aminobutanoate [extra_organism] + H [extra_organism] <=> 4 Aminobutanoate [cytosol] + H [cytosol]. 4 aminobutyrate reversible transport in via proton symport, encoded by PUT4 [YOR348C] or UGA4 [YDL210W].
- Acetaldehyde [extra_organism] <=> Acetaldehyde [cytosol]. acetaldehyde reversible transport, no gene assigned.
- Acetic ester [cytosol] => Acetic ester [extra_organism]. acetic ester transport extracellular, no gene assigned.
- Acetate [extra_organism] + H [extra_organism] <=> Acetate [cytosol] + H [cytosol]. acetate reversible transport via proton symport, encoded by BPH1 [YCR032W].
- Acetate [extra_organism] <=> Acetate [cytosol]. acetate transporter, encoded by ADY2 [YCR010C].
- Adenine [extra_organism] + H [extra_organism] => Adenine [cytosol] + H [cytosol]. adenine transport in via proton symport, encoded by FCY2 [YER056C] or FCY21 [YER060W] or FCY22 [YER060W-A] or TPN1 [YGL186C].
- Adenosine [extra_organism] + H [extra_organism] => Adenosine [cytosol] + H [cytosol]. adenosine transport in via proton symport, encoded by FUN26 [YAL022C].
- L Alanine [extra_organism] + H [extra_organism] <=> L Alanine [cytosol] + H [cytosol]. L alanine reversible transport via proton symport, encoded by GAP1 [YKR039W] or DIP5 [YPL265W] or AGP1 [YCL025C] or TAT2 [YOL020W] or PUT4 [YOR348C].
- Allantoin [extra_organism] => Allantoin [cytosol]. allantoin irreversible uniport, encoded by DAL4 [YIR028W].
- Allantoate [extra_organism] => Allantoate [cytosol]. allantoate irreversible uniport, encoded by DAL5 [YJR152W].
- S Adenosyl L methionine [extra_organism] + H [extra_organism] => S Adenosyl L methionine [cytosol] + H [cytosol]. S adenosyl L methionine transport in via proton symport, encoded by SAM3 [YPL274W].
- D Arabinose [extra_organism] <=> D Arabinose [cytosol]. D arabinose reversible transport, no gene assigned.
- L Arabinose [extra_organism] <=> L Arabinose [cytosol]. L arabinoase extracellular transport, no gene assigned.
- L Arginine [extra_organism] + H [extra_organism] <=> L Arginine [cytosol] + H [cytosol]. L arganine reversible transport via proton symport, encoded by GAP1 [YKR039W] or CAN1 [YEL063C] or ALP1 [YNL270C].
- L Asparagine [extra_organism] + H [extra_organism] <=> L Asparagine [cytosol] + H [cytosol]. L asparagine reversible transport via proton symport, encoded by GAP1 [YKR039W] or AGP1 [YCL025C] or GNP1 [YDR508C] or DIP5 [YPL265W].
- L Aspartate [extra_organism] + H [extra_organism] <=> L Aspartate [cytosol] + H [cytosol]. L aspartate reversible transport via proton symport, encoded by AGP3 [YFL055W] or GAP1 [YKR039W] or DIP5 [YPL265W].
- ATP [cytosol] + H2O [cytosol] => ADP [cytosol] + Phosphate [cytosol] + H [extra_organism]. ATPase cytosolic (EC 3.6.3.6), encoded by (PMP1 [YCR024C-A] and PMP2 [YEL017C-A] and PMA1 [YGL008C]) or (PMP1 [YCR024C-A] and PMP2 [YEL017C-A] and PMA2 [YPL036W]).
- R R 2 3 Butanediol [cytosol] <=> R R 2 3 Butanediol [extra_organism]. R R butanediol transport, no gene assigned.
- Biotin [extra_organism] + H [extra_organism] => Biotin [cytosol] + H [cytosol]. Biotin uptake, encoded by VHT1 [YGR065C].
- Choline [extra_organism] + H [extra_organism] => Choline [cytosol] + H [cytosol]. choline transport via proton symport, encoded by HNM1 [YGL077C].
- Citrate [extra_organism] + H [extra_organism] <=> Citrate [cytosol] + H [cytosol]. citrate reversible transport via symport, no gene assigned.
- CO2 [extra_organism] <=> CO2 [cytosol]. CO2 transporter via diffusion, no gene assigned.
- L Carnitine [extra_organism] <=> L Carnitine [cytosol]. L carnitine reversible transport, encoded by AGP2 [YBR132C].
- Cytosine [extra_organism] + H [extra_organism] => Cytosine [cytosol] + H [cytosol]. cytosine transport in via proton symport, encoded by FCY2 [YER056C] or FCY21 [YER060W] or FCY22 [YER060W-A] or TPN1 [YGL186C].
- L Cysteine [extra_organism] + H [extra_organism] <=> L Cysteine [cytosol] + H [cytosol]. L cysteine reversible transport via proton symport, encoded by GAP1 [YKR039W] or GNP1 [YDR508C] or BAP2 [YBR068C] or BAP3 [YDR046C] or TAT1 [YBR069C] or TAT2 [YOL020W].
- Cytidine [extra_organism] + H [extra_organism] => Cytidine [cytosol] + H [cytosol]. cytidine transport in via proton symport, encoded by FUN26 [YAL022C].
- Deoxyadenosine [extra_organism] + H [extra_organism] => Deoxyadenosine [cytosol] + H [cytosol]. deoxyadenosine transport in via proton symport, no gene assigned.
- 7 8 Diaminononanoate [extra_organism] + H [extra_organism] <=> 7 8 Diaminononanoate [cytosol] + H [cytosol]. 7 8 Diaminononanoate reversible transport via proton symport, no gene assigned.
- Deoxycytidine [extra_organism] + H [extra_organism] => Deoxycytidine [cytosol] + H [cytosol]. deoxycytidine transport in via proton symport, no gene assigned.
- Deoxyguanosine [extra_organism] + H [extra_organism] => Deoxyguanosine [cytosol] + H [cytosol]. deoxyguanosine transport in via proton symport, no gene assigned.
- Deoxyinosine [extra_organism] + H [extra_organism] => Deoxyinosine [cytosol] + H [cytosol]. deoxyinosine transport in via proton symport, no gene assigned.
- dTTP [extra_organism] <=> dTTP [cytosol]. dTTP reversible uniport, no gene assigned.
- Deoxyuridine [extra_organism] + H [extra_organism] => Deoxyuridine [cytosol] + H [cytosol]. deoxyuridine transport in via proton symport, no gene assigned.
- H [extra_organism] + D Lactate [extra_organism] <=> H [cytosol] + D Lactate [cytosol]. D lactate transport via proton symport, encoded by JEN1 [YKL217W].
- episterol [extra_organism] <=> episterol [cytosol]. episterol reversible transport, encoded by AUS1 [YOR011W] or PDR11 [YIL013C].
- Ergosterol [extra_organism] <=> Ergosterol [cytosol]. ergosterol reversible transport, encoded by PDR11 [YIL013C] or AUS1 [YOR011W].
- Ethanolamine [extra_organism] <=> Ethanolamine [cytosol]. ethanolamine transport via diffusion extracellular, no gene assigned.
- Ethanol [extra_organism] <=> Ethanol [cytosol]. ethanol reversible transport, no gene assigned.
- Fe2 [extra_organism] => Fe2 [cytosol]. iron II transport, encoded by FET4 [YMR319C].
- fecosterol [extra_organism] <=> fecosterol [cytosol]. fecosterol reversible transport, encoded by AUS1 [YOR011W] or PDR11 [YIL013C].
- Formate [extra_organism] <=> Formate [cytosol]. formate transport via diffusion, no gene assigned.
- D Fructose [extra_organism] + H [extra_organism] => D Fructose [cytosol] + H [cytosol]. D fructose transport in via proton symport, encoded by HXT1 [YHR094C] or HXT10 [YFL011W] or HXT11 [YOL156W] or HXT13 [YEL069C] or HXT15 [YDL245C] or HXT16 [YJR158W] or HXT17 [YNR072W] or HXT2 [YMR011W] or HXT3 [YDR345C] or HXT4 [YHR092C] or HXT5 [YHR096C] or HXT6 [YDR343C] or HXT7 [YDR342C] or HXT8 [YJL214W] or HXT9 [YJL219W].
- Fumarate [extra_organism] + H [extra_organism] <=> Fumarate [cytosol] + H [cytosol]. fumarate reversible transport via symport, no gene assigned.
- sn Glycero 3 phosphocholine [extra_organism] <=> sn Glycero 3 phosphocholine [cytosol]. glycero 3 phosphocholine transport extracellular to cytosol, encoded by GIT1 [YCR098C].
- sn Glycero 3 phospho 1 inositol [extra_organism] <=> sn Glycero 3 phospho 1 inositol [cytosol]. glycero 3 phospho 1 inositol transport extracellular to cytosol, encoded by GIT1 [YCR098C].
- D Galactose [extra_organism] + H [extra_organism] => D Galactose [cytosol] + H [cytosol]. D galactose transport in via proton symport, encoded by GAL2 [YLR081W] or HXT10 [YFL011W] or HXT11 [YOL156W] or HXT14 [YNL318C] or HXT9 [YJL219W] or STL1 [YDR536W].
- D Glucosamine 6 phosphate [extra_organism] <=> D Glucosamine 6 phosphate [cytosol]. D glucosamine 6 phosphate reversible uniport, no gene assigned.
- Glycolaldehyde [extra_organism] <=> Glycolaldehyde [cytosol]. Glycoaldehydye reversible transport, no gene assigned.
- D Glucose [extra_organism] => D Glucose [cytosol]. glucose transport uniport, encoded by HXT4 [YHR092C] or GAL2 [YLR081W] or HXT11 [YOL156W] or STL1 [YDR536W] or HXT1 [YHR094C] or HXT13 [YEL069C] or HXT15 [YDL245C] or HXT16 [YJR158W] or HXT10 [YFL011W] or HXT17 [YNR072W] or HXT2 [YMR011W] or HXT3 [YDR345C] or HXT5 [YHR096C] or HXT6 [YDR343C] or HXT7 [YDR342C] or HXT8 [YJL214W] or HXT9 [YJL219W].
- L Glutamine [extra_organism] + H [extra_organism] <=> L Glutamine [cytosol] + H [cytosol]. L glutamine reversible transport via proton symport, encoded by GAP1 [YKR039W] or AGP1 [YCL025C] or GNP1 [YDR508C] or DIP5 [YPL265W].
- L Glutamate [extra_organism] + H [extra_organism] <=> L Glutamate [cytosol] + H [cytosol]. L glutamate transport via proton symport reversible, encoded by AGP3 [YFL055W] or STL1 [YDR536W] or GAP1 [YKR039W] or AGP1 [YCL025C] or DIP5 [YPL265W].
- Glyoxylate [cytosol] <=> Glyoxylate [extra_organism]. glyoxylate transport, no gene assigned.
- Glycine [extra_organism] + H [extra_organism] <=> Glycine [cytosol] + H [cytosol]. glycine reversible transport via proton symport, encoded by GAP1 [YKR039W] or TAT2 [YOL020W] or DIP5 [YPL265W] or PUT4 [YOR348C].
- Guanosine [extra_organism] + H [extra_organism] => Guanosine [cytosol] + H [cytosol]. guanosine transport in via proton symport, no gene assigned.
- Oxidized glutathione [extra_organism] => Oxidized glutathione [cytosol]. oxidized glutathione irreversible uniport, no gene assigned.
- Reduced glutathione [extra_organism] => Reduced glutathione [cytosol]. glutathione transport, encoded by OPT1 [YJL212C].
- Guanine [extra_organism] + H [extra_organism] <=> Guanine [cytosol] + H [cytosol]. guanine reversible transport via proton symport, encoded by FCY2 [YER056C] or FCY21 [YER060W] or FCY22 [YER060W-A] or TPN1 [YGL186C].
- H2O [extra_organism] <=> H2O [cytosol]. H2O transport via diffusion, encoded by AQY1 [YPR192W] or AQY2 [YLL052C].
- Hexadecanoate n C160 [extra_organism] => Hexadecanoate n C160 [cytosol]. Hexadecanoate n C160 transport in via uniport, no gene assigned.
- Hexadecenoate n C161 [extra_organism] => Hexadecenoate n C161 [cytosol]. hexadecenoate n C161 transport in via uniport, no gene assigned.
- H [extra_organism] + L Histidine [extra_organism] <=> H [cytosol] + L Histidine [cytosol]. L histidine reversible transport via proton symport, encoded by HIP1 [YGR191W] or GAP1 [YKR039W] or AGP1 [YCL025C] or TAT1 [YBR069C].
- H [extra_organism] + Hypoxanthine [extra_organism] <=> H [cytosol] + Hypoxanthine [cytosol]. hypoxanthine reversible transport via proton symport, no gene assigned.
- isoamyl acetate [cytosol] => isoamyl acetate [extra_organism]. Isoamyl acetate transport extracellular, no gene assigned.
- Isoamyl alcohol [cytosol] <=> Isoamyl alcohol [extra_organism]. isoamyl alcohol transport extracellular, no gene assigned.
- isobutyl acetate [cytosol] => isobutyl acetate [extra_organism]. Isobutyl acetate transport extracellular, no gene assigned.
- isobutyl alcohol [cytosol] <=> isobutyl alcohol [extra_organism]. isobutyl alcohol transport extracellular, no gene assigned.
- Indole 3 acetaldehyde [cytosol] <=> Indole 3 acetaldehyde [extra_organism]. Indoleacetaldehyde transport extracellular, no gene assigned.
- H [extra_organism] + L Isoleucine [extra_organism] <=> H [cytosol] + L Isoleucine [cytosol]. L isoleucine reversible transport via proton symport, encoded by TAT1 [YBR069C] or GAP1 [YKR039W] or AGP1 [YCL025C] or BAP2 [YBR068C] or BAP3 [YDR046C].
- Indole 3 ethanol [cytosol] <=> Indole 3 ethanol [extra_organism]. Tryptophol transport extracellular, no gene assigned.
- H [extra_organism] + myo Inositol [extra_organism] => H [cytosol] + myo Inositol [cytosol]. inositol transport in via proton symport, encoded by ITR1 [YDR497C] or ITR2 [YOL103W].
- H [extra_organism] + Inosine [extra_organism] => H [cytosol] + Inosine [cytosol]. inosine transport in via proton symport, no gene assigned.
- H [extra_organism] + potassium [extra_organism] <=> H [cytosol] + potassium [cytosol]. potassium reversible transport via proton symport, no gene assigned.
- Lanosterol [extra_organism] <=> Lanosterol [cytosol]. lanosterol reversible transport, encoded by AUS1 [YOR011W] or PDR11 [YIL013C].
- H [extra_organism] + L Leucine [extra_organism] <=> H [cytosol] + L Leucine [cytosol]. L leucine reversible transport via proton symport, encoded by TAT1 [YBR069C] or GAP1 [YKR039W] or AGP1 [YCL025C] or BAP2 [YBR068C] or BAP3 [YDR046C] or GNP1 [YDR508C].
- H [extra_organism] + L Lysine [extra_organism] <=> H [cytosol] + L Lysine [cytosol]. L lysine reversible transport via proton symport, encoded by LYP1 [YNL268W] or GAP1 [YKR039W].
- H [extra_organism] + L Lactate [extra_organism] <=> H [cytosol] + L Lactate [cytosol]. L lactate reversible transport via proton symport, encoded by JEN1 [YKL217W].
- H [extra_organism] + Maltose [extra_organism] => H [cytosol] + Maltose [cytosol]. maltose transport in via proton symport, encoded by MAL11 [YGR289C] or MAL31 [YBR298C] or MPH2 [YDL247W] or MPH3 [YJR160C].
- H [extra_organism] + L Malate [extra_organism] <=> H [cytosol] + L Malate [cytosol]. L malate reversible transport via proton symport, no gene assigned.
- 2 Oxoglutarate [cytosol] + L Malate [extra_organism] <=> L Malate [cytosol] + 2 Oxoglutarate [extra_organism]. alpha ketoglutaratemalate transporter, no gene assigned.
- 2 Oxoglutarate [extra_organism] + H [extra_organism] <=> 2 Oxoglutarate [cytosol] + H [cytosol]. 2 oxoglutarate reversible transport via symport, no gene assigned.
- H [extra_organism] + D Mannose [extra_organism] => H [cytosol] + D Mannose [cytosol]. D mannose transport in via proton symport, encoded by HXT1 [YHR094C] or HXT10 [YFL011W] or HXT11 [YOL156W] or HXT13 [YEL069C] or HXT15 [YDL245C] or HXT16 [YJR158W] or HXT17 [YNR072W] or HXT2 [YMR011W] or HXT3 [YDR345C] or HXT4 [YHR092C] or HXT5 [YHR096C] or HXT6 [YDR343C] or HXT7 [YDR342C] or HXT8 [YJL214W] or HXT9 [YJL219W].
- H [extra_organism] + Melibiose [extra_organism] => H [cytosol] + Melibiose [cytosol]. melibiose transport in via symport, no gene assigned.
- H [extra_organism] + L Methionine [extra_organism] <=> H [cytosol] + L Methionine [cytosol]. L methionine reversible transport via proton symport, encoded by GAP1 [YKR039W] or AGP1 [YCL025C] or GNP1 [YDR508C] or BAP2 [YBR068C] or BAP3 [YDR046C] or MUP1 [YGR055W] or MUP3 [YHL036W].
- H [extra_organism] + S Methyl L methionine [extra_organism] => H [cytosol] + S Methyl L methionine [cytosol]. S methylmethionine permease, encoded by MMP1 [YLL061W].
- Nicotinate [extra_organism] <=> Nicotinate [cytosol]. Nicotinic acid transport, encoded by TNA1 [YGR260W].
- NADP+ [cytosol] <=> NADP+ [extra_organism]. NADP transporter, no gene assigned.
- Sodium [cytosol] + H [extra_organism] <=> H [cytosol] + Sodium [extra_organism]. sodium proton antiporter HNA is 11, encoded by NHA1 [YLR138W].
- N N bisformyl dityrosine [cytosol] => N N bisformyl dityrosine [extra_organism]. N N bisformyl dityrosine transport extracellular, encoded by DTR1 [YBR180W].
- Ammonium [extra_organism] <=> Ammonium [cytosol]. ammonia reversible transport, encoded by MEP1 [YGR121C] or MEP2 [YNL142W] or MEP3 [YPR138C].
- Ammonium [cytosol] => Ammonium [extra_organism]. ammonia transport efflux cytosol to extracellular, encoded by ATO3 [YDR384C].
- H [extra_organism] + NMN [extra_organism] => H [cytosol] + NMN [cytosol]. nmntp, no gene assigned.
- O2 [extra_organism] <=> O2 [cytosol]. o2 transport diffusion, no gene assigned.
- Oxaloacetate [cytosol] <=> Oxaloacetate [extra_organism]. Oxaloacetate transport (EC 5.3.2.2), no gene assigned.
- octadecanoate n C180 [extra_organism] => octadecanoate n C180 [cytosol]. Octadecanoate n C180 transport in via uniport, no gene assigned.
- octadecenoate n C181 [extra_organism] => octadecenoate n C181 [cytosol]. Octadecenoate n C181 transport in via uniport, no gene assigned.
- octadecadienoate n C182 [extra_organism] => octadecadienoate n C182 [cytosol]. Octadecynoate n C182 transport in via uniport, no gene assigned.
- H [extra_organism] + Ornithine [extra_organism] <=> H [cytosol] + Ornithine [cytosol]. orntithine reversible transport in via proton symport, encoded by GAP1 [YKR039W] or CAN1 [YEL063C].
- Phenylacetaldehyde [cytosol] <=> Phenylacetaldehyde [extra_organism]. Phenylacetaldehyde transport extracellular, no gene assigned.
- Adenosine 3 5 bisphosphate [extra_organism] <=> Adenosine 3 5 bisphosphate [cytosol]. PAP reversible uniport, no gene assigned.
- H [extra_organism] + peptide [extra_organism] => H [cytosol] + peptide [cytosol]. peptide transport in via proton symport, encoded by PTR2 [YKR093W].
- Phenethyl acetate [cytosol] => Phenethyl acetate [extra_organism]. Phenethyl acetate transport extracellular, no gene assigned.
- H [extra_organism] + L Phenylalanine [extra_organism] <=> H [cytosol] + L Phenylalanine [cytosol]. L phenylalanine reversible transport via proton symport, encoded by GAP1 [YKR039W] or AGP1 [YCL025C] or TAT2 [YOL020W] or BAP2 [YBR068C] or BAP3 [YDR046C].
- H [extra_organism] + Phosphate [extra_organism] <=> H [cytosol] + Phosphate [cytosol]. phosphate reversible transport via symport, encoded by PHO84 [YML123C] or PHO87 [YCR037C] or PHO89 [YBR296C] or PHO90 [YJL198W] or PHO91 [YNR013C].
- H [extra_organism] + R Pantothenate [extra_organism] <=> H [cytosol] + R Pantothenate [cytosol]. Pantothenate reversible transport via proton symport, encoded by FEN2 [YCR028C].
- H [extra_organism] + L Proline [extra_organism] <=> H [cytosol] + L Proline [cytosol]. L proline reversible transport via proton symport, encoded by GAP1 [YKR039W] or PUT4 [YOR348C].
- H [extra_organism] + Riboflavin [extra_organism] => H [cytosol] + Riboflavin [cytosol]. riboflavin transport in via proton symport, no gene assigned.
- H [extra_organism] + D Ribose [extra_organism] => H [cytosol] + D Ribose [cytosol]. ribose transport in via proton symporter, no gene assigned.
- D Sorbitol [extra_organism] <=> D Sorbitol [cytosol]. D sorbitol transport via passive diffusion, no gene assigned.
- L Sorbitol [extra_organism] <=> L Sorbitol [cytosol]. L sorbitol transport via passive diffusion, no gene assigned.
- H [extra_organism] + L Serine [extra_organism] <=> H [cytosol] + L Serine [cytosol]. L serine reversible transport via proton symport, encoded by AGP3 [YFL055W] or AGP1 [YCL025C] or GNP1 [YDR508C] or GAP1 [YKR039W] or DIP5 [YPL265W].
- Sulfite [cytosol] => Sulfite [extra_organism]. sulfite transport efflux cytosol to extracellular, encoded by SSU1 [YPL092W].
- Sulfate [extra_organism] => Sulfate [cytosol]. sulfate irreversible uniport, encoded by SUL1 [YBR294W] or SUL2 [YLR092W] or VSB1 [YGR125W].
- H [cytosol] + Spermine [extra_organism] => Spermine [cytosol] + H [extra_organism]. spermine transport via proton antiport irreversible, encoded by TPO1 [YLL028W] or TPO3 [YPR156C] or TPO4 [YOR273C] or TPO2 [YGR138C].
- L Sorbose [extra_organism] <=> L Sorbose [cytosol]. L sorbose reversible transport, no gene assigned.
- H [extra_organism] + Succinate [extra_organism] <=> H [cytosol] + Succinate [cytosol]. succinate transport via proton symport, no gene assigned.
- H [extra_organism] + Sucrose [extra_organism] => H [cytosol] + Sucrose [cytosol]. sucrose transport in via proton symport, no gene assigned.
- Taurine [cytosol] <=> Taurine [extra_organism]. taurine transport, no gene assigned.
- H [extra_organism] + Thymidine [extra_organism] => H [cytosol] + Thymidine [cytosol]. thymidine transport in via proton symport, no gene assigned.
- H [extra_organism] + Thiamin [extra_organism] => H [cytosol] + Thiamin [cytosol]. Thiamine transport in via proton symport, encoded by THI7 [YLR237W] or NRT1 [YOR071C] or THI72 [YOR192C].
- H [extra_organism] + L Threonine [extra_organism] <=> H [cytosol] + L Threonine [cytosol]. L threonine reversible transport via proton symport, encoded by GAP1 [YKR039W] or TAT1 [YBR069C] or AGP1 [YCL025C] or GNP1 [YDR508C].
- Thymine [cytosol] + H [extra_organism] <=> H [cytosol] + Thymine [extra_organism]. thymine reversible transport via proton antiport, no gene assigned.
- H [extra_organism] + Trehalose [extra_organism] => H [cytosol] + Trehalose [cytosol]. trehalose transport in via proton symporter, no gene assigned.
- H [extra_organism] + L Tryptophan [extra_organism] <=> H [cytosol] + L Tryptophan [cytosol]. L tryptophan reversible transport via proton symport, encoded by TAT1 [YBR069C] or GAP1 [YKR039W] or TAT2 [YOL020W] or BAP2 [YBR068C] or BAP3 [YDR046C].
- tetradecanoate n C140 [extra_organism] <=> tetradecanoate n C140 [cytosol]. fatty acid transport, no gene assigned.
- H [extra_organism] + L Tyrosine [extra_organism] <=> H [cytosol] + L Tyrosine [cytosol]. L tyrosine reversible transport via proton symport, encoded by TAT1 [YBR069C] or GAP1 [YKR039W] or AGP1 [YCL025C] or BAP2 [YBR068C] or TAT2 [YOL020W] or BAP3 [YDR046C] or AGP1 [YCL025C].
- H [extra_organism] + Uracil [extra_organism] => H [cytosol] + Uracil [cytosol]. uracil transport in via proton symport, encoded by FUR4 [YBR021W].
- 2 H [extra_organism] + Urea [extra_organism] <=> 2 H [cytosol] + Urea [cytosol]. urea reversible transport via proton symport 2 H, encoded by DUR3 [YHL016C].
- H [extra_organism] + Uridine [extra_organism] => H [cytosol] + Uridine [cytosol]. uridine transport in via proton symport, encoded by FUI1 [YBL042C] or FUN26 [YAL022C].
- H [extra_organism] + L Valine [extra_organism] <=> H [cytosol] + L Valine [cytosol]. L valine reversible transport via proton symport, encoded by GAP1 [YKR039W] or AGP1 [YCL025C] or BAP3 [YDR046C] or TAT1 [YBR069C] or BAP2 [YBR068C].
- Xanthine [extra_organism] <=> Xanthine [cytosol]. xanthine reversible transport, no gene assigned.
- H [extra_organism] + Xanthosine [extra_organism] => H [cytosol] + Xanthosine [cytosol]. xanthosine transport in via proton symport, no gene assigned.
- Xylitol [extra_organism] <=> Xylitol [cytosol]. Xylitol transport via passive diffusion, no gene assigned.
- D Xylose [extra_organism] <=> D Xylose [cytosol]. D xylose reversible transport, no gene assigned.
- zymosterol [extra_organism] <=> zymosterol [cytosol]. zymosterol reversible transport, encoded by PDR11 [YIL013C] or AUS1 [YOR011W].
- Glycerol [cytosol] <=> Glycerol [extra_organism]. glycerol transport via channel, encoded by FPS1 [YLL043W].
- Glycerol [extra_organism] + H [extra_organism] => Glycerol [cytosol] + H [cytosol]. glycerol transport via symport, encoded by GUP1 [YGL084C] or GUP2 [YPL189W].
- H [cytosol] + Putrescine [extra_organism] => Putrescine [cytosol] + H [extra_organism]. putrescine transport in via proton antiport irreversible, encoded by TPO4 [YOR273C] or TPO1 [YLL028W].
- Putrescine [cytosol] => Putrescine [extra_organism]. putrescine excretion cytosol to extracellular, encoded by TPO5 [YKL174C].
- Pyruvate [cytosol] => Pyruvate [extra_organism]. Pyruvate exchange diffusion, no gene assigned.
- H [extra_organism] + Pyruvate [extra_organism] => H [cytosol] + Pyruvate [cytosol]. pyruvate transport in via proton symport, encoded by JEN1 [YKL217W].
- H [cytosol] + Spermidine [extra_organism] => Spermidine [cytosol] + H [extra_organism]. spermidine transport in via proton antiport, encoded by TPO4 [YOR273C] or TPO1 [YLL028W].
- Spermidine [cytosol] => Spermidine [extra_organism]. spermidine excretion cytosol to extracellular, encoded by TPO5 [YKL174C].

Subsystem: Transport  Extracellular